Organism: Aeromonas hydrophila subsp. hydrophila (strain ATCC 7966 / DSM 30187 / BCRC 13018 / CCUG 14551 / JCM 1027 / KCTC 2358 / NCIMB 9240 / NCTC 8049)

Sub-pathway: sulfite from sulfate
Step 1 of 3: Sulfate adenylyltransferase subunit 2, gene cysD (AHA_3567), UniProt A0KP36, EC 2.7.7.4
  sulfate + ATP + H(+) = adenosine 5'-phosphosulfate + diphosphate [RHEA:18133]
  Evidence for the pathway: by sequence model
Step 1 of 3: Sulfate adenylyltransferase subunit 1, gene cysN (AHA_3566), UniProt A0KP35, EC 2.7.7.4
  sulfate + ATP + H(+) = adenosine 5'-phosphosulfate + diphosphate [RHEA:18133]
  Function: With CysD forms the ATP sulfurylase (ATPS) that catalyzes the adenylation of sulfate producing adenosine 5'-phosphosulfate (APS) and diphosphate, the first enzymatic step in sulfur assimilation pathway. APS synthesis involves the formation of a high-energy phosphoric-sulfuric acid anhydride bond driven by GTP hydrolysis by CysN coupled to ATP hydrolysis by CysD.
  Evidence for the pathway: by sequence model
Step 2 of 3: Adenylyl-sulfate kinase, gene cysC (AHA_3564), UniProt A0KP33, EC 2.7.1.25
  adenosine 5'-phosphosulfate + ATP = 3'-phosphoadenylyl sulfate + ADP + H(+) [RHEA:24152]
  Evidence for the pathway: by sequence model

Sub-pathway: hydrogen sulfide from sulfite (NADPH route)
Step 1 of 1: Sulfite reductase [NADPH] hemoprotein beta-component, gene cysI (AHA_3372), UniProt A0KNL0, EC 1.8.1.2
  hydrogen sulfide + 3 NADP(+) + 3 H2O = sulfite + 3 NADPH + 4 H(+) [RHEA:13801]
  Cofactors: siroheme, [4Fe-4S] cluster
  Function: Component of the sulfite reductase complex that catalyzes the 6-electron reduction of sulfite to sulfide. This is one of several activities required for the biosynthesis of L-cysteine from sulfate.
  Evidence for the pathway: by sequence model

Pathway: hydrogen sulfide biosynthesis (sulfur metabolism) in Aeromonas hydrophila subsp. hydrophila (strain ATCC 7966 / DSM 30187 / BCRC 13018 / CCUG 14551 / JCM 1027 / KCTC 2358 / NCIMB 9240 / NCTC 8049).
